# protein daughter of sevenless
KEGG ortholog K20231
Symbol: DOS

Pathways:
- MAPK signaling pathway - fly (map04013)

Genes in model organisms:
- Drosophila melanogaster (fruit fly): dos

References:
- Raabe T et al. DOS, a novel pleckstrin homology domain-containing protein required for signal transduction between sevenless and Ras1 in Drosophila. Cell 85:911-20 (1996) PMID:8681385
